Captan: biotransformation pathway (enviPath, EAWAG-SOIL)

Several studies have been performed under laboratory and field conditions to assess the behaviour of captan in soil. Laboratory studies indicated that the soil degradation of captan is very rapid under both aerobic and anaerobic conditions, with a DT50 of less than 1 day. Both the tetrahydrophthalimid ring and the trichloromethyl sidechain moieties of captan are eventually mineralised to carbon dioxide. Degradation of captan was observed under sterile conditions, indicating the importance of abiotic hydrolysis. Photolysis of captan was shown to be a minor degradation route of captan in soil. The principal initial degradate is THPI which undergoes cleavage of the imide ring to give THPAM. Other metabolites are generally at levels below 5% of the applied dose, apart from THCY (max. 20%) which is an important degradate under anaerobic conditions, although these conditions would not normally be encountered during the use of captan. THCY has been demonstrated to rapidly degrade to THPAM under aerobic conditions. THPAM is further degraded to CO2, which is incorporated into natural constituents of the soil. THPI and THPAM were found not to accumulate in soil, laboratory studies indicating that the DT50’s were less than 7 days. Recalculations using non-linear regression techniques gave estimated values of DT50 of 6.25 days for THPI and 6.4 days for THPAM.